Possible Homo sapiens genes, matched automatically to the figure's text: PATJ, AMOT, RASSF6, ITGB2, AFP, FGF1, ID2, NID1, SOX2, APC, SCRIB, GNE, KERA, AREG

Caption: Hippo Signaling pathway with marked expression levels of deregulated genes. Arbitrary signal intensity acquired from microarray analysis is represented by colors (red, higher; blue, lower expression).
Paper: The Role of MicroRNAs in the Regulation of Gastric Cancer Stem Cells: A Meta-Analysis of the Current Status. Vitalba Ruggieri, et al. J Clin Med. 2019 May;8(5):639. PMC6572052, F4
Pathway figure: Hippo Signaling pathway with marked expression levels of deregulated genes
